ruscogenin
Mus musculus, Comparative Toxicogenomics Database, MeSH C012541

Interactions in context:
- ruscogenin inhibits the reaction [IL1B protein results in decreased expression of GPX4 protein] (PMID 38122922)
- ruscogenin promotes the reaction [IL1B protein results in increased expression of HMOX1 protein] (PMID 38122922)
- ruscogenin inhibits the reaction [RELA protein affects the localization of ICAM1 protein] (PMID 18946195)
- ruscogenin inhibits the reaction [TNF protein results in increased expression of ICAM1 mRNA] (PMID 18946195)
- ruscogenin inhibits the reaction [TNF protein results in increased expression of ICAM1 protein] (PMID 18946195)
- NFE2L2 protein affects the reaction [ruscogenin inhibits the reaction [IL1B protein results in increased expression of MMP1 protein]] (PMID 38122922)
- NFE2L2 protein affects the reaction [ruscogenin inhibits the reaction [IL1B protein results in increased expression of MMP3 protein]] (PMID 38122922)
- ruscogenin inhibits the reaction [IL1B protein results in decreased expression of SLC7A11 protein] (PMID 38122922)
- ruscogenin inhibits the reaction [IL1B protein results in increased expression of MMP1 protein] (PMID 38122922)
- ruscogenin inhibits the reaction [IL1B protein results in increased expression of MMP3 protein] (PMID 38122922)
- ruscogenin inhibits the reaction [IL1B protein results in increased expression of RELA protein] (PMID 38122922)
- ruscogenin promotes the reaction [IL1B protein affects the localization of NFE2L2 protein] (PMID 38122922)

Effects on cell and tissue processes:
- NFE2L2 protein affects the reaction [ruscogenin inhibits the reaction [[IL1B protein affects cellular iron ion homeostasis] which results in increased abundance of Iron]], in Cartilage, Chondrocytes, Cells, Cultured (PMID 38122922)
- ruscogenin inhibits the reaction [[IL1B protein affects cellular iron ion homeostasis] which results in increased abundance of Iron], in Cartilage, Chondrocytes, Cells, Cultured (PMID 38122922)
- NFE2L2 protein affects the reaction [ruscogenin inhibits the reaction [[IL1B protein affects glutathione metabolic process] which results in decreased abundance of Glutathione]], in Cartilage, Chondrocytes, Cells, Cultured (PMID 38122922)
- ruscogenin inhibits the reaction [[IL1B protein affects glutathione metabolic process] which results in decreased abundance of Glutathione], in Cartilage, Chondrocytes, Cells, Cultured (PMID 38122922)
- NFE2L2 protein affects the reaction [ruscogenin inhibits the reaction [[IL1B protein results in increased lipid oxidation] which results in increased abundance of Malondialdehyde]], in Cartilage, Chondrocytes, Cells, Cultured (PMID 38122922)
- ruscogenin inhibits the reaction [[IL1B protein results in increased lipid oxidation] which results in increased abundance of Malondialdehyde], in Cartilage, Chondrocytes, Cells, Cultured (PMID 38122922)
- NFE2L2 protein affects the reaction [ruscogenin inhibits the reaction [[IL1B protein affects nitric oxide metabolic process] which results in increased abundance of Nitrites]], in Cartilage, Chondrocytes, Cells, Cultured (PMID 38122922)
- ruscogenin inhibits the reaction [[IL1B protein affects nitric oxide metabolic process] which results in increased abundance of Nitrites], in Cartilage, Chondrocytes, Cells, Cultured (PMID 38122922)
- NFE2L2 protein affects the reaction [ruscogenin inhibits the reaction [[IL1B protein affects prostaglandin metabolic process] which results in increased abundance of Dinoprostone]], in Cartilage, Chondrocytes, Cells, Cultured (PMID 38122922)
- ruscogenin inhibits the reaction [[IL1B protein affects prostaglandin metabolic process] which results in increased abundance of Dinoprostone], in Cartilage, Chondrocytes, Cells, Cultured (PMID 38122922)
- ruscogenin promotes the reaction [[IL1B protein affects protein import into nucleus] which results in increased import of NFE2L2 protein], in Cartilage, Chondrocytes, Cells, Cultured (PMID 38122922)
